One subsystem of Recon3D, a genome-scale metabolic model of Homo sapiens: 93 reactions and 38 genes.

1. Leukotriene C4 carboxypeptidase
   H2O + Leukotriene C4 ER ⇌ Glycine + Leukotriene F4 cytosol  (cytosol)

2. Leukotriene D4 dipeptidase, EC 3.4.14.6
   H2O + Leukotriene D4 ER ⇌ Glycine + Leukotriene E4 cytosol  (cytosol)

3. Gamma-glutamyltransferase, EC 2.3.2.-
   L-Glutamate + Leukotriene E4 cytosol ⇌ H2O + Leukotriene F4 cytosol  (cytosol)

4. Leukotriene C4 synthase, EC 4.4.1.20
   Reduced glutathione + Leukotriene A4 cytosol → Leukotriene C4 ER  (endoplasmic reticulum)
   Genes: LTC4S or MGST3 or LTC4S or MGST2

5. Gamma-glutamyltransferase 5, EC 3.4.19.14
   H2O + Leukotriene C4 ER ⇌ L-Glutamate + Leukotriene D4 ER  (endoplasmic reticulum)
   Genes: GGT5

6. Cytochrome p450 4F12/4F2
   H+ + Leukotriene B4(1-) + NADPH + O2 → H2O + W-hydroxyl leukotriene B4 + NADP+  (endoplasmic reticulum)
   Genes: CYP4F3 or CYP4F2 or CYP4F12

7. Cytochrome p450 leukotriene B4
   W-hydroxyl leukotriene B4 + NADPH + 1.5 O2 → 2 H2O + W-carboxy leukotriene B4 + NADP+  (endoplasmic reticulum)

8. RE3016
   H2O + H+ + W-carboxy leukotriene B4 ⇌ 20-trihydroxy-leukotriene-B4  (endoplasmic reticulum)

9. Aldehyde Dehydrogenase (NAD+)
   20-oxo-leukotriene B4 + H2O + NAD+ ⇌ 2 H+ + W-carboxy leukotriene B4 + NADH  (endoplasmic reticulum)
   Genes: ALDH3A2 or ALDH3A1

10. Alcohol Dehydrogenase
   W-hydroxyl leukotriene B4 + NAD+ ⇌ 20-oxo-leukotriene B4 + H+ + NADH  (endoplasmic reticulum)

11. RE3017
   20-oxo-leukotriene B4 + H2O ⇌ 20-dihydroxyleukotriene B4  (endoplasmic reticulum)

12. Leukotriene-B4 20-Monooxygenase
   20-dihydroxyleukotriene B4 + H+ + NADPH + O2 → 20-trihydroxy-leukotriene-B4 + H2O + NADP+  (endoplasmic reticulum)
   Genes: CYP4F2 or CYP4F3 or CYP4F22

13. Leukotriene-B4 20-Monooxygenase
   H+ + W-hydroxyl leukotriene B4 + NADPH + O2 → 20-dihydroxyleukotriene B4 + H2O + NADP+  (endoplasmic reticulum)
   Genes: CYP4F2 or CYP4F3 or CYP4F22

14. Cytochrome p450 4F8
   Arachidonic acid + H+ + NADPH + O2 → 18 hydroxy arachidonic acid + H2O + NADP+  (endoplasmic reticulum)
   Genes: CYP4F8

15. RE1978
   Anandamide + H2O ⇌ Arachidonic acid + Ethanolamine  (cytosol)

16. Arachidonate 15-lipoxygenase, EC 1.13.11.33
   Arachidonic acid + O2 → 15-Hydroperoxyeicosatetraenoic acid  (cytosol)
   Genes: ALOX15B or ALOX15

17. RE3490
   15-Hydroperoxyeicosatetraenoic acid ⇌ 15(S)-HEPE + H2O  (cytosol)

18. Arachidonate 12-lipoxygenase
   Arachidonic acid + O2 → 12-Hydroperoxyeicosa-5,8,10,14-tetraenoate  (cytosol)
   Genes: ALOX12

19. Arachidonate 5-lipoxygenase, EC 1.13.11.34
   Arachidonic acid + O2 → 5-Hydroperoxy-6-trans-8,11,14-cis-eicosatetraenoate  (cytosol)
   Genes: ALOX5

20. Arachidonate 5-lipoxygenase, EC 1.13.11.34
   5-Hydroperoxy-6-trans-8,11,14-cis-eicosatetraenoate → H2O + Leukotriene A4 cytosol  (cytosol)
   Genes: ALOX5

21. Leukotriene A-4 hydrolase, EC 3.3.2.6
   H2O + Leukotriene A4 cytosol → Leukotriene B4(1-)  (cytosol)
   Genes: LTA4H

22. Carbonyl Reductase (NADPH)
   Leukotriene B4(1-) + NAD+ ⇌ 12-oxo-leukotriene B4 + H+ + NADH  (cytosol)
   Genes: CBR3 or CBR1

23. RE3430C
   12-oxo-leukotriene B4 + H+ + NADH ⇌ 10,11-dihydro-12-oxo-LTB4 + NAD+  (cytosol)
   Genes: CBR1

24. Carbonyl Reductase (NADPH)
   10,11-dihydro-12-oxo-LTB4 + H+ + NADPH ⇌ 10,11-dihydro-leukotriene B4 + NADP+  (cytosol)
   Genes: CBR3 or CBR1

25. RE3431
   10,11-dihydro-leukotriene B4 ⇌ 10,11-dihydro-12-epi-leukotriene B4  (cytosol)

26. Leukotriene-B4 20-Monooxygenase
   10,11-dihydro-12-epi-leukotriene B4 + H+ + NADPH + O2 → 20-OH-10,11-dihydro-leukotriene B4 + H2O + NADP+  (cytosol)

27. Leukotriene-B4 20-Monooxygenase
   20-OH-10,11-dihydro-leukotriene B4 + H+ + NADPH + O2 → 10,11-dihydro-20-dihydroxy-LTB4 + H2O + NADP+  (cytosol)

28. Leukotriene-B4 20-Monooxygenase
   10,11-dihydro-20-dihydroxy-LTB4 + H+ + NADPH + O2 → 10,11-dihydro-20-trihydroxy-leukotriene B4 + H2O + NADP+  (cytosol)

29. RE3437
   10,11-dihydro-20-trihydroxy-leukotriene B4 ⇌ 20-COOH-10,11-dihydro-LTB4 + H2O + H+  (cytosol)

30. Carbonyl Reductase (NADPH)
   H+ + W-carboxy leukotriene B4 + NADPH ⇌ 20-COOH-10,11-dihydro-LTB4 + NADP+  (cytosol)
   Genes: CBR3 or CBR1

31. Prostaglandin G/H synthase
   Arachidonic acid + H+ + NADPH + 2 O2 → H2O + NADP+ + Prostaglandin H2  (cytosol)
   Genes: PTGS2 or PTGS1

32. Prostaglandin-H2 D-isomerase [Precursor], EC 5.3.99.2
   Prostaglandin H2 ⇌ Prostaglandin D2  (cytosol)
   Genes: PTGDS or HPGDS

33. RE3422
   Prostaglandin D2 ⇌ 15-deoxy-PGD2 + H2O  (cytosol)

34. (5Z, 13E)- (15S)-9Alpha, 11Alpha, 15-Trihydroxyprosta-5, 13-Dienoate:NADP+ 11-Oxidoreductase
   H+ + NADPH + Prostaglandin D2 ⇌ NADP+ + Prostaglandin F2alpha  (cytosol)
   Genes: AKR1C3

35. Formation of 15-Keto-Prostaglandin F2A
   NAD+ + Prostaglandin F2alpha ⇌ 15-Keto-Prostaglandin F2A + H+ + NADH  (cytosol)
   Genes: HPGD

36. HMR 1325
   NAD+ + Prostaglandin F2alpha → H+ + NADH + Prostaglandin H2  (cytosol)
   Genes: AKR1C3

37. Prostaglandin-F Synthase
   NADP+ + Prostaglandin F2alpha ⇌ H+ + NADPH + Prostaglandin H2  (cytosol)

38. Prostaglandin E synthase, EC 5.3.99.3
   Prostaglandin H2 → Prostaglandin E2  (cytosol)
   Genes: PTGES3 or PTGES2 or PTGES

39. Carbonyl reductase [NADPH] 1, EC 1.1.1.189
   H+ + NADPH + Prostaglandin E2 → NADP+ + Prostaglandin F2alpha  (cytosol)
   Genes: CBR1

40. RE2069
   Prostaglandin E2 ⇌ Prostaglandin-b2 + H2O  (cytosol)

41. Prostaglandin-A1 Delta-Isomerase
   Prostaglandin-c2 ⇌ Prostaglandin-b2  (cytosol)

42. HMR 1321
   Prostaglandin A2 + H2O ⇌ Prostaglandin E2  (cytosol)
   Genes: RPP14 or SCARF2

43. Thromboxane-A Synthase
   Prostaglandin H2 ⇌ Malonic dialdehyde + 12S-HHT + 2 H+  (cytosol)

44. HMR 1332
   Prostaglandin J2 + H2O ⇌ Prostaglandin D2  (cytosol)

45. RE2078
   Prostaglandin E2 ⇌ Prostaglandin A2 + H2O  (mitochondria)

46. Carbonyl Reductase (NADPH)
   Leukotriene B4(1-) + NAD+ ⇌ 12-oxo-leukotriene B4 + H+ + NADH  (peroxisome/glyoxysome)
   Genes: DHRS4

47. RE3430
   12-oxo-leukotriene B4 + H+ + NADH ⇌ 10,11-dihydro-12-oxo-LTB4 + NAD+  (peroxisome/glyoxysome)

48. Carbonyl Reductase (NADPH)
   10,11-dihydro-12-oxo-LTB4 + H+ + NADPH ⇌ 10,11-dihydro-12-epi-leukotriene B4 + NADP+  (peroxisome/glyoxysome)
   Genes: DHRS4

49. Arachidonate 5-Lipoxygenase
   O2 + Timnodonic acid C20:5, n-3 → 5-hydroperoxy-EPA  (cytosol)

50. RE3486
   5-hydroperoxy-EPA ⇌ Leukotriene A5 + H2O  (cytosol)

51. Leukotriene-A4 Hydrolase
   Leukotriene A5 + H2O ⇌ Leukotriene B5  (cytosol)

52. RE3493
   5-hydroperoxy-EPA + 2 H+ ⇌ 5-HEPE; 5-hydroxyeicosapentaenoate + H2O  (cytosol)

53. Prostaglandin-Endoperoxide Synthase
   O2 + Timnodonic acid C20:5, n-3 → 15(R)-hydroperoxy-EPE  (cytosol)

54. Carbonyl Reductase (NADPH)
   6-trans-leukotriene B4 + NADP+ ⇌ 5-oxo-6-trans-leukotriene B4 + H+ + NADPH  (cytosol)
   Genes: CBR3 or CBR1

55. RE3566
   Prostaglandin A2 ⇌ Prostaglandin-c2  (cytosol)

56. Prostaglandin-E Synthase
   Prostaglandin H1 ⇌ Prostaglandin E1  (cytosol)

57. RE3568
   Prostaglandin E1 ⇌ Prostaglandin A1(1-) + H2O  (cytosol)

58. RE3556, EC 5.3.3.9
   Prostaglandin A1(1-) ⇌ Prostaglandin C1(1-)  (cytosol)

59. Prostaglandin-A1 Delta-Isomerase
   Prostaglandin C1(1-) ⇌ Prostaglandin-b1  (cytosol)

60. Carbonyl Reductase (NADPH)
   H+ + W-carboxy leukotriene B4 + NADPH ⇌ 20-COOH-10,11-dihydro-LTB4 + NADP+  (peroxisome/glyoxysome)
   Genes: DHRS4

61. Formation of Thromboxane B2
   H2O + Thromboxane A2 ⇌ Thromboxane B2 cytosol  (cytosol)

62. NAD Dependent 11-Hydroxythromboxane B2 Dehydrogenase
   NAD+ + Thromboxane B2 cytosol → 11-dehydrothromboxane B2 + H+ + NADH  (cytosol)

63. HMR 1317
   11-dehydrothromboxane B2 + H+ + NADH ⇌ Thromboxane-b2 + NAD+  (cytosol)

64. Prostaglandin-Endoperoxide Synthase
   Arachidonic acid + 2 O2 → Prostaglandin-g2  (endoplasmic reticulum)
   Genes: PTGS2 or PTGS1

65. Prostaglandin-Endoperoxide Synthase
   Prostaglandin-g2 + 2 H+ → H2O + Prostaglandin H2  (endoplasmic reticulum)
   Genes: PTGS2 or PTGS1

66. Prostaglandin-H2 D-isomerase [Precursor], EC 5.3.99.2
   Prostaglandin H2 ⇌ Prostaglandin D2  (endoplasmic reticulum)
   Genes: PTGDS or HPGDS

67. RE3524
   Prostaglandin D2 ⇌ Delta12-Prostaglandin J2 + H2O  (endoplasmic reticulum)

68. RE3421
   Prostaglandin J2 ⇌ Delta12-Prostaglandin J2  (endoplasmic reticulum)

69. RE2079
   Prostaglandin D2 ⇌ Prostaglandin J2 + H2O  (endoplasmic reticulum)

70. Prostaglandin E synthase, EC 5.3.99.3
   Prostaglandin H2 ⇌ Prostaglandin E2  (endoplasmic reticulum)
   Genes: PTGES2 or PTGES2 or PTGES or PTGES2 or PTGES or PTGES2

71. Prostaglandin I2 synthase, EC 5.3.99.4
   Prostaglandin H2 ⇌ Prostaglandin I2  (endoplasmic reticulum)
   Genes: PTGIS

72. RE2958
   H2O + Prostaglandin I2 ⇌ 6-oxo-prostaglandin F1alpha  (endoplasmic reticulum)

73. Thromboxane-A synthase, EC 5.3.99.5
   Prostaglandin H2 → Thromboxane A2  (endoplasmic reticulum)
   Genes: TBXAS1

74. HMR 1315
   H2O + Thromboxane A2 ⇌ Thromboxane-b2  (endoplasmic reticulum)

75. HMR 1373
   Delta12-Prostaglandin J2 ⇌ Prostaglandin J2  (cytosol)

76. RE2080
   Prostaglandin J2 ⇌ 15-deoxy-prostaglandin J2 + H2O  (cytosol)

77. RE3423
   Delta12-Prostaglandin J2 ⇌ 15-deoxy-prostaglandin J2 + H2O  (cytosol)

78. Arachidonate 15-Lipoxygenase
   Dihomo-gamma-linolenic acid (n-6) + O2 → 15-hydroperoxyeicosa-8Z,11Z,13E-trienoate  (cytosol)
   Genes: ALOX15 or ALOX15B

79. RE3570
   15-hydroperoxyeicosa-8Z,11Z,13E-trienoate + 2 H+ ⇌ 15-hydroxy-(8Z,11Z,13E)-eicosatrienoate + H2O  (cytosol)

80. Carbonyl Reductase (NADPH)
   Leukotriene B4(1-) + NAD+ ⇌ 12-oxo-leukotriene B4 + H+ + NADH  (mitochondria)
   Genes: DHRS4

81. RE3430
   12-oxo-leukotriene B4 + H+ + NADH ⇌ 10,11-dihydro-12-oxo-LTB4 + NAD+  (mitochondria)

82. Carbonyl Reductase (NADPH)
   10,11-dihydro-12-oxo-LTB4 + H+ + NADPH ⇌ 10,11-dihydro-12-epi-leukotriene B4 + NADP+  (mitochondria)
   Genes: DHRS4

83. Alcohol Dehydrogenase
   W-hydroxyl leukotriene B4 + NAD+ ⇌ 20-oxo-leukotriene B4 + H+ + NADH  (mitochondria)
   Genes: ADHFE1

84. Aldehyde Dehydrogenase (NAD+)
   20-oxo-leukotriene B4 + H2O + NAD+ ⇌ 2 H+ + W-carboxy leukotriene B4 + NADH  (mitochondria)
   Genes: ALDH2 or ALDH1B1 or ALDH7A1

85. Carbonyl Reductase (NADPH)
   H+ + W-carboxy leukotriene B4 + NADPH ⇌ 20-COOH-10,11-dihydro-LTB4 + NADP+  (mitochondria)
   Genes: DHRS4

86. Aldehyde Dehydrogenase (NAD+)
   20-oxo-leukotriene B4 + H2O + NAD+ ⇌ 2 H+ + W-carboxy leukotriene B4 + NADH  (cytosol)
   Genes: ALDH9A1 or ALDH3A1

87. Prostaglandin-Endoperoxide Synthase
   O2 + Timnodonic acid C20:5, n-3 → 15(R)-hydroperoxy-EPE  (endoplasmic reticulum)
   Genes: PTGS1 or PTGS2

88. Prostaglandin-E Synthase
   PGH3 ⇌ Prostaglandin E3  (cytosol)

89. HMR 1318
   6-oxo-prostaglandin F1alpha ⇌ H2O + Prostaglandin I2  (cytosol)

90. Prostaglandin-Endoperoxide Synthase
   Dihomo-gamma-linolenic acid (n-6) + 2 O2 → Prostaglandin G1  (cytosol)
   Genes: PTGS2 or PTGS1

91. Cytochrome P450 4B1
   Arachidonic acid + H+ + NADPH + O2 → 12 hydroxy arachidonic acid + H2O + NADP+  (endoplasmic reticulum)
   Genes: CYP2F1

92. Cytochrome p450 4F12/4F2
   Arachidonic acid + H+ + NADPH + O2 → H2O + NADP+ + W-hydroxyl arachidonic acid  (endoplasmic reticulum)
   Genes: CYP4F12

93. Prostaglandin G/H synthase
   Arachidonic acid + H+ + NADPH + 2 O2 → H2O + NADP+ + Prostaglandin H2  (endoplasmic reticulum)
   Genes: PTGS2 or PTGS1

Genes: ALOX15B, ALOX15, CBR1, LTC4S, MGST3, MGST2, CYP4F3, CYP4F2, CYP4F12, CYP4F8, PTGDS, HPGDS, CBR3, DHRS4, CYP4F22, HPGD, PTGS2, PTGS1, AKR1C3, ALOX12, ALOX5, ADHFE1, ALDH9A1, ALDH3A1, ALDH2, ALDH1B1, ALDH7A1, ALDH3A2, PTGES3, PTGES2, PTGES, RPP14, SCARF2, GGT5, LTA4H, CYP2F1, PTGIS, TBXAS1

Subsystem: Eicosanoid metabolism